1-(3-trifluoromethylphenyl)piperazine
organism not stated, Comparative Toxicogenomics Database, MeSH C018406

Interactions in context:
- 1-(3-trifluoromethylphenyl)piperazine binds to and results in increased activity of HTR1B protein (PMID 10764922)
- 1-(3-trifluoromethylphenyl)piperazine binds to and results in increased activity of HTR2C protein (PMID 10764922, 8001637)
